Organism: Mus musculus

Receptors in cell-cell communication lists:
Prlr (Prolactin receptor): listed by CellTalkDB; PMID 28245452

Ligand: Prl8a1